Ortholog: F420H(2)-dependent biliverdin reductase
KEGG ortholog K23825
EC: 1.3.98.-

Reactions catalysed
* Bilirubin + Oxidised coenzyme F420-(gamma-Glu)n <=> Biliverdin + Reduced coenzyme F420-(gamma-Glu)n (R12481)

Pathways
* Porphyrin metabolism (map00860)
* Metabolic pathways (map01100)
* Biosynthesis of secondary metabolites (map01110)

Genes in model organisms
* Mycobacterium tuberculosis H37Rv: Rv2074

References
* Ahmed FH et al. Rv2074 is a novel F420 H2 -dependent biliverdin reductase in Mycobacterium tuberculosis. Protein Sci 25:1692-709 (2016) PMID:27364382
